Participants:
- octadecanoyl-CoA [stearoyl-CoA(4−)]: CHEBI:57394; formula C39H66N7O17P3S, charge -4; SMILES CCCCCCCCCCCCCCCCCC(=O)SCCNC(=O)CCNC(=O)[C@H](O)C(C)(C)COP(=O)([O-])OP(=O)([O-])OC[C@H]1O[C@@H](n2cnc3c(N)ncnc32)[C@H](O)[C@@H]1OP(=O)([O-])[O-]
- H2O [water]: CHEBI:15377; formula H2O, charge 0; SMILES O
- octadecanoate: CHEBI:25629; formula C18H35O2, charge -1; SMILES CCCCCCCCCCCCCCCCCC(=O)[O-]
- CoA [coenzyme A(4−)]: CHEBI:57287; formula C21H32N7O16P3S, charge -4; SMILES CC(C)(COP(=O)([O-])OP(=O)([O-])OC[C@H]1O[C@@H](n2cnc3c(N)ncnc32)[C@H](O)[C@@H]1OP(=O)([O-])[O-])[C@@H](O)C(=O)NCCC(=O)NCCS
- H(+) [hydron]: CHEBI:15378; formula H, charge 1; SMILES [H+]
Reaction SMILES (left to right): CCCCCCCCCCCCCCCCCC(=O)SCCNC(=O)CCNC(=O)[C@H](O)C(C)(C)COP(=O)([O-])OP(=O)([O-])OC[C@H]1O[C@@H](N2C=NC3=C2N=CN=C3N)[C@H](O)[C@@H]1OP(=O)([O-])[O-].[H]O[H]>>CCCCCCCCCCCCCCCCCC(=O)[O-].CC(C)(COP(=O)([O-])OP(=O)([O-])OC[C@H]1O[C@@H](N2C=NC3=C2N=CN=C3N)[C@H](O)[C@@H]1OP(=O)([O-])[O-])[C@@H](O)C(=O)NCCC(=O)NCCS.[H+]
Status: approved, chemically balanced.

Enzymes curated in Swiss-Prot (31 proteins, 10 organisms):
- Arabidopsis thaliana (Mouse-ear cress): ACH2, Acyl-CoA hydrolase 2 (F4HU51; physiological direction left-to-right; experimental; PMID:14660652)
- Escherichia coli (strain K12): tesA, Thioesterase 1/protease 1/lysophospholipase L1 (P0ADA1; physiological direction left-to-right; experimental; PMID:4554913); tesB, Acyl-CoA thioesterase 2 (P0AGG2; physiological direction left-to-right; experimental; PMID:18702504); fadM, Long-chain acyl-CoA thioesterase FadM (P77712; physiological direction left-to-right; experimental; PMID:18576672)
- Homo sapiens (Human): ACOT7, Cytosolic acyl coenzyme A thioester hydrolase (O00154; physiological direction left-to-right; by similarity); ACOT8, Acyl-coenzyme A thioesterase 8 (O14734; physiological direction left-to-right; experimental; PMID:9299485); ACOT2, Acyl-coenzyme A thioesterase 2, mitochondrial (P49753; physiological direction left-to-right; experimental; PMID:10944470, PMID:16940157); BAAT, Bile acid-CoA:amino acid N-acyltransferase (Q14032; physiological direction left-to-right; experimental; PMID:12810727); MBLAC2, Acyl-coenzyme A thioesterase MBLAC2 (Q68D91; physiological direction left-to-right; experimental; PMID:33219126); ACOT1, Acyl-coenzyme A thioesterase 1 (Q86TX2; physiological direction left-to-right; experimental; PMID:16940157); THEM5, Acyl-coenzyme A thioesterase THEM5 (Q8N1Q8; physiological direction left-to-right; experimental; PMID:22586271); ACOT4, Peroxisomal succinyl-coenzyme A thioesterase (Q8N9L9; physiological direction left-to-right; experimental; PMID:16940157)
- Mus musculus (Mouse): Acot1, Acyl-coenzyme A thioesterase 1 (O55137; physiological direction left-to-right; experimental; PMID:11694534); Acot8, Acyl-coenzyme A thioesterase 8 (P58137; physiological direction left-to-right; experimental; PMID:11673457); Acot5, Acyl-coenzyme A thioesterase 5 (Q6Q2Z6; physiological direction left-to-right; experimental; PMID:15007068, PMID:16940157); Mblac2, Acyl-coenzyme A thioesterase MBLAC2 (Q8BL86; physiological direction left-to-right; by similarity); Acot7, Cytosolic acyl coenzyme A thioester hydrolase (Q91V12; physiological direction left-to-right; by similarity); Baat, Bile acid-CoA:amino acid N-acyltransferase (Q91X34; physiological direction left-to-right; by similarity); Them5, Acyl-coenzyme A thioesterase THEM5 (Q9CQJ0; physiological direction left-to-right; by similarity); Acot3, Acyl-coenzyme A thioesterase 3 (Q9QYR7; physiological direction left-to-right; experimental; PMID:15007068, PMID:16940157); Acot2, Acyl-coenzyme A thioesterase 2, mitochondrial (Q9QYR9; physiological direction left-to-right; by similarity)
- Mycobacterium tuberculosis (strain ATCC 25618 / H37Rv): fcoT, (2E)-enoyl-[ACP] glycyltransferase (P9WM67; experimental; PMID:17524985)
- Rattus norvegicus (Rat): Acot2, Acyl-coenzyme A thioesterase 2, mitochondrial (O55171; physiological direction left-to-right; experimental; PMID:7744868); Acot1, Acyl-coenzyme A thioesterase 1 (O88267; physiological direction left-to-right; by similarity); Baat, Bile acid-CoA:amino acid N-acyltransferase (Q63276; physiological direction left-to-right; by similarity); Acot7, Cytosolic acyl coenzyme A thioester hydrolase (Q64559; physiological direction left-to-right; experimental; PMID:7906114); Acot8, Acyl-coenzyme A thioesterase 8 (Q8VHK0; physiological direction left-to-right; by similarity)
- Bos taurus (Bovine): MBLAC2, Acyl-coenzyme A thioesterase MBLAC2 (A5PJT0; physiological direction left-to-right; by similarity)
- Escherichia coli O157:H7: tesB, Acyl-CoA thioesterase 2 (P0AGG3; physiological direction left-to-right; by similarity)
- Escherichia coli O6:H1 (strain CFT073 / ATCC 700928 / UPEC): tesA, Thioesterase 1/protease 1/lysophospholipase L1 (P0ADA2; physiological direction left-to-right; by similarity)
- Gallus gallus (Chicken): MBLAC2, Acyl-coenzyme A thioesterase MBLAC2 (Q5F336; physiological direction left-to-right; by similarity)

Literature: PMID:16940157, PMID:18576672, PMID:4554913, PMID:9163348, PMID:22586271, PMID:18702504, PMID:11673457, PMID:12810727, PMID:17524985

These participants make up RHEA:30139: octadecanoyl-CoA + H2O = octadecanoate + CoA + H(+)
Gene Ontology function: GO:0052816 long-chain fatty acyl-CoA hydrolase activity
Cross-references: MetaCyc RXN-9624; KEGG R08174
Specific form of: a long-chain fatty acyl-CoA + H2O = a long-chain fatty acid + CoA + H(+) (RHEA:67680)
